MNXR190215: reaction in the MetaNetX namespace

Reaction: PMF (MNXM01) [side 1] + alpha-D-FucNAc4-(1->4)-beta-D-ManNAcA-(1->4)-D-GlcNAc-undecaprenyl diphosphate (MNXM1363916) [side 2] = PMF (MNXM01) [side 2] + alpha-D-FucNAc4-(1->4)-beta-D-ManNAcA-(1->4)-D-GlcNAc-undecaprenyl diphosphate (MNXM1363916) [side 1]
Mass and charge balanced. Transport between compartments.
Compounds:
- PMF (MNXM01; mnx:PMF), H, charge 1, SMILES [H+]
- alpha-D-FucNAc4-(1->4)-beta-D-ManNAcA-(1->4)-D-GlcNAc-undecaprenyl diphosphate (MNXM1363916; chebi:61496), C79H126N3O22P2, charge -3, SMILES CC(=O)N[C@@H]1[C@H](O[C@H]2[C@H](O)[C@@H](NC(C)=O)[C@@H](OP(=O)([O-])OP(=O)([O-])OC/C=C(/C)CC/C=C(/C)CC/C=C(/C)CC/C=C(/C)CC/C=C(/C)CC/C=C(/C)CC/C=C(/C)CC/C=C(/C)CC/C=C(\C)CC/C=C(\C)CCC=C(C)C)O[C@@H]2CO)O[C@H](C(=O)[O-])[C@@H](O[C@H]2O[C@H](C)[C@H](NC(C)=O)[C@H](O)[C@H]2O)[C@@H]1O
EC numbers: 7.5.99.a

The same reaction in each source database:
- MetaCyc TRANS-RXN0-279: alpha-D-Fuc4NAc-(1->4)-beta-D-ManNAcA-(1->4)-GlcNAc-PP-Und [inside] + H+ [outside] => alpha-D-Fuc4NAc-(1->4)-beta-D-ManNAcA-(1->4)-GlcNAc-PP-Und [outside] + H+ [inside]
